Reaction catalysed:
- NADPH + O2 + H(+) = H2O2 + NADP(+)
- NADH + O2 + H(+) = H2O2 + NAD(+)
Rhea reactions: NADPH + O2 + H(+) = H2O2 + NADP(+) (RHEA:11260); NADH + O2 + H(+) = H2O2 + NAD(+) (RHEA:11264)
Cofactors recorded on its proteins: FAD (10), heme (4)
Pathways recorded on its proteins:
- Hormone biosynthesis; thyroid hormone biosynthesis (8)

Swiss-Prot proteins (24 in 12 organisms):
- Bos taurus (Bovine): MICAL1 (F1MH07)
- Caenorhabditis elegans: bli-3 (O61213)
- Canis lupus familiaris (Dog) (Canis familiaris): DUOX1 (Q9MZF4)
- Cavia porcellus (Guinea pig): FMO5 (P49109)
- Danio rerio (Zebrafish) (Brachydanio rerio): mical1 (E7F9T0)
- Drosophila melanogaster (Fruit fly): Duox (Q9VQH2)
- Homo sapiens (Human): DUOX1 (Q9NRD9), DUOX2 (Q9NRD8), FMO5 (P49326), MICAL1 (Q8TDZ2), NOX4 (Q9NPH5)
- Mus musculus (Mouse): Duox1 (A2AQ92), Fmo5 (P97872), Mical1 (Q8VDP3), Nox4 (Q9JHI8)
- Oryctolagus cuniculus (Rabbit): FMO5 (Q04799)
- Pongo abelii (Sumatran orangutan) (Pongo pygmaeus abelii): NOX4 (Q5R5C5)
- Rattus norvegicus (Rat): Duox1 (Q8CIY2), Duox2 (Q9ES45), Fmo5 (Q8K4C0), Mical1 (D3ZBP4), Nox4 (Q924V1)
- Sus scrofa (Pig): DUOX1 (Q8HZK3), DUOX2 (Q8HZK2)

This is EC 1.6.3.1, NAD(P)H oxidase (H2O2-forming).
Other names: dual oxidase; NAD(P)H oxidase; ThOX; THOX2; thyroid NADPH oxidase; thyroid oxidase; thyroid oxidase 2
Class: Oxidoreductases (EC 1.-.-.-) > Acting on NADH or NADPH (EC 1.6.-.-) > With oxygen as acceptor (EC 1.6.3.-)
Comments:
- When calcium is present, this transmembrane glycoprotein generates H2O2 by transfering electrons from intracellular NAD(P)H to extracellular molecular oxygen.
- The electron bridge within the enzyme contains one molecule of FAD and probably two heme groups.
- This flavoprotein is expressed at the apical membrane of thyrocytes, and provides H2O2 for the thyroid peroxidase-catalyzed biosynthesis of thyroid hormones.
